Advances in Understanding of Metabolism of B-Cell Lymphoma: Implications for Therapy
Advances in Understanding of Metabolism of B-Cell Lymphoma: Implications for Therapy. Katarina Kluckova, et al. Cancers (Basel). 2022 Nov;14(22):5552. PMC9688663, F1

Metabolic pathways in B-cell lymphoma. Imported glucose (GLC) is metabolized via glycolysis with multiple branching pathways utilizing glycolytic intermediates and pyruvate (PYR): glucose-6-phosphate (G6P) can be metabolized via the pentose phosphate pathway (PPP) to ribose-5-phosphate (R5P); 3-phosphoglycerate (3PG) can be used for serine (SER) and glycine (not shown) synthesis and contribute to one-carbon (1C) metabolism and the synthesis of purines and pyrimidines; glycolytic pyruvate can be converted to lactate (LAC) (while regenerating NAD+) and exported out of the cell or metabolized further in mitochondria and enter the tricarboxylic acid (TCA) cycle as acetyl coenzyme A (AcCoA). Glutamine (GLUT) conversion to glutamate (GLU) is one of anaplerotic pathways that can feed the TCA cycle. These metabolic pathways are regulated at multiple levels and via several modes such as kinase signaling triggered by BCR activation (shown in orange) and transcription factor MYC (shown as yellow clouds). Other abbreviations used in the figure: Bruton tyrosine kinase (BTK), phosphoinositide-3-kinase (PI3K), glycogen synthase kinase 3 (GSK3), mammalian target of rapamycin complex 1 (mTORC1), hexokinase (HK), phosphoglycerate dehydrogenase (PHGDH), serine hydroxymethyl transferase 1/2 (SHMT1/2), dihydrofolate reductase (DHFR), thymidylate synthase (TYMS), monocarboxylate transporter 1/4 (MCT1/4), lactate dehydrogenase (LDH), pyruvate dehydrogenase (PDH), glutaminase 1 (GLS1), oxoglutarate dehydrogenase (OGDH), individual complexes comprising oxidative phosphorylation (CI-V; shown in green).

Text mining of the figure suggests these Homo sapiens genes: SRC, SYK, BTK, MYC, PHGDH, SHMT1, DHFR, TYMS, SHMT2, OGDH
Text mining of the figure suggests these Mus musculus genes: Src, Syk, Btk, Myc, Phgdh, Shmt1, Dhfr, Tyms, Shmt2, mct1, Ogdh, ci
